NLRP5
Type: protein
Organism: Homo sapiens
Identifier: P59047
Protein name: NACHT, LRR and PYD domains-containing protein 5

Curated causal relations that act on it:
1. PRKCE (Protein kinase C epsilon type) up-regulates the activity of NLRP5 by phosphorylation at Ser331 (MQRKKESsVTEFISR).
  Evidence (PMID 19542546; Homo sapiens, HEK-293 cell): MATER protein as substrate of PKCepsilon in human cumulus cells. we performed coimmunoprecipitation experiments using HEK293T cells expressing human MATER; a similar approach was then followed in human cumulus/follicular cells. In MATER(+)HEK293T cells, we observed that this protein acts as a phosphorylation substrate of PKCepsilon. Since PKCepsilon is known to collaborate with antiapoptotic signalling pathways, this suggests a novel mechanism for the function of MATER in follicular maturation.